Ortholog: caspase 3A
KEGG ortholog K04489
Symbol: CASP3A
EC: 3.4.22.-

[Pathways]
  Apoptosis - multiple species (map04215)

[Functional classification]
  KEGG Orthology (KO) > Brite Hierarchies > Protein families: metabolism > Peptidases and inhibitors
  Peptidases and inhibitors > Cysteine peptidases > Family C14: caspase family

[References]
  Cikala M et al. Identification of caspases and apoptosis in the simple metazoan Hydra. Curr Biol 9:959-62 (1999) doi:10.1016/s0960-9822(99)80423-0
